MNXR172719: L-iditol 2-dehydrogenase

Reaction: NADH + phenylglyoxal = (R)-2-Hydroxy-2-phenylacetaldehyde + NAD(+)
Not balanced or not checked.
Compounds:
- NADH (MNXM10; chebi:57945), C21H27N7O14P2, charge -2, SMILES NC(=O)C1=CN([C@@H]2O[C@H](COP(=O)([O-])OP(=O)([O-])OC[C@H]3O[C@@H](N4C=NC5=C4N=CN=C5N)[C@H](O)[C@@H]3O)[C@@H](O)[C@H]2O)C=CC1
- phenylglyoxal (MNXM75004; chebi:88868), C8H6O2, charge 0, SMILES O=CC(=O)C1=CC=CC=C1
- (R)-2-Hydroxy-2-phenylacetaldehyde (MNXM1100125; sabiorkM:30860)
- NAD(+) (MNXM8; chebi:57540), C21H26N7O14P2, charge -1, SMILES NC(=O)C1=CC=C[N+]([C@@H]2O[C@H](COP(=O)([O-])OP(=O)([O-])OC[C@H]3O[C@@H](N4C=NC5=C4N=CN=C5N)[C@H](O)[C@@H]3O)[C@@H](O)[C@H]2O)=C1
EC numbers: 1.1.1.14 (L-iditol 2-dehydrogenase)

The same reaction in each source database:
- SABIO-RK 14912: NADH + H+ + Phenylglyoxal = NAD+ + (R)-2-Hydroxy-2-phenylacetaldehyde
